Reaction: UDP + H(+) + nuatigenin 3-beta-D-glucopyranoside = UDP-alpha-D-glucose + nuatigenin
Mass and charge balanced.
Compounds:
- UDP (MNXM1102128; chebi:58223), C9H11N2O12P2, charge -3, SMILES O=C1C=CN([C@@H]2O[C@H](COP(=O)([O-])OP(=O)([O-])[O-])[C@@H](O)[C@H]2O)C(=O)N1
- H(+) (MNXM1; mnx:PROTON), H, charge 1, SMILES [H+]
- nuatigenin 3-beta-D-glucopyranoside (MNXM4744; chebi:15575), C33H52O9, charge 0, SMILES C[C@H]1[C@H]2[C@H](C[C@H]3[C@@H]4CC=C5C[C@@H](O[C@@H]6O[C@H](CO)[C@@H](O)[C@H](O)[C@H]6O)CC[C@]5(C)[C@H]4CC[C@]23C)O[C@]12CC[C@@](C)(CO)O2
- UDP-alpha-D-glucose (MNXM1364019; chebi:58885), C15H22N2O17P2, charge -2, SMILES O=C1C=CN([C@@H]2O[C@H](COP(=O)([O-])OP(=O)([O-])O[C@H]3O[C@H](CO)[C@@H](O)[C@H](O)[C@H]3O)[C@@H](O)[C@H]2O)C(=O)N1
- nuatigenin (MNXM4743; chebi:15574), C27H42O4, charge 0, SMILES C[C@H]1[C@H]2[C@H](C[C@H]3[C@@H]4CC=C5C[C@@H](O)CC[C@]5(C)[C@H]4CC[C@]23C)O[C@]12CC[C@@](C)(CO)O2

The same reaction in each source database:
- KEGG: UDP-glucose + Nuatigenin <=> UDP + Nuatigenin 3beta-D-glucopyranoside
- MetaCyc: UDP-alpha-D-glucose + (20S,22S,25S)-22,25-epoxyfurost-5-ene-3-beta,26-diol => (20S,22S,25S)-22,25-epoxyfurost-5-ene-3-beta,26-diol 3-o-beta-D-glucoside + UDP + H+
- Rhea: nuatigenin + UDP-alpha-D-glucose = nuatigenin 3-beta-D-glucopyranoside + UDP + H(+)
- ModelSEED: UDP-glucose + Nuatigenin = UDP + (20S,22S,25S)-22,25-Epoxyfurost-5-ene-3beta,26-diol 3-O-beta-D-glucoside
- ModelSEED: Nuatigenin + UDP-GLUCOSE = UDP + (20S,22S,25S)-22,25-Epoxyfurost-5-ene-3beta,26-diol 3-O-beta-D-glucoside

Names: UDPglucose:(20S,22S,25S)-22,25-epoxyfurost-5-ene-3beta,26-diol 3-O-beta-D-glucosyltransferase; 3-O-beta-D-glucosyltransferase; R04577; UDP-glucose:(20S,22S,25S)-22,25-epoxyfurost-5-ene-3beta,26-diol 3-O-beta-D-glucosyltransferase; UDPglucose:(20S,22S,25S)-22,25-epoxyfurost-5-ene-3beta,26-diol; nuatigenin 3beta-glucosyltransferase; uridine diphosphoglucose-nuatigenin glucosyltransferase; 2.4.1.192-RXN.c
EC numbers: 2.4.1.192 (nuatigenin 3beta-glucosyltransferase)
Source identifiers: KEGG R04577, MetaCyc 2.4.1.192-RXN, Rhea 19329, ModelSEED rxn03143, ModelSEED rxn17550
MetaNetX MNXR152061
